Pulmonary Surfactants
Mus musculus, Comparative Toxicogenomics Database, MeSH D011663

Interactions in context:
- [SFTPD gene mutant form co-treated with NOS2 gene mutant form] results in increased abundance of Pulmonary Surfactants (PMID 24465666)
- SFTPD gene mutant form results in increased abundance of Pulmonary Surfactants (PMID 24465666)
